MNXR187993: reaction in the MetaNetX namespace

Reaction: Ribonucleosides (MNXM681147) + phosphate (MNXM9) = 3-Phosphomonucleotides (MNXM726507) + H2O (WATER)
Not balanced or not checked.
Compounds:
- Ribonucleosides (MNXM681147; seedM:cpd28110), C5H9O4*, charge 0, SMILES [*][C@@H]1O[C@H](CO)[C@@H](O)[C@H]1O
- phosphate (MNXM9; chebi:43474), HO4P, charge -2, SMILES [H]OP(=O)([O-])[O-]
- 3-Phosphomonucleotides (MNXM726507; seedM:cpd22053), C5H8O7P*, charge -2, SMILES [*][C@@H]1O[C@H](CO)[C@@H](OP(=O)([O-])[O-])[C@H]1O
- H2O (WATER; mnx:WATER), H2O, charge 0, SMILES [H]O[H]

The same reaction in each source database:
- ModelSEED rxn48425: H2O + 3-Phosphomonucleotides = Phosphate + Ribonucleosides
